Sakuranetin (cpd06725) in ModelSEED biochemistry

formula C16H14O5, charge 0, mass 286.0; SMILES COc1cc(O)c2c(c1)O[C@H](c1ccc(O)cc1)CC2=O; InChIKey DJOJDHGQRNZXQQ-AWEZNQCLSA-N

Synonyms: (2S)--5-hydroxy-2-(4-hydroxyphenyl)-7-methoxy-2,3-dihydrochromen-4-one; (2S)-4',5-dihydroxy-7-methoxyflavanone; (2S)-sakuranetin; (2S)-5,4'-dihydroxy-7-methoxyflavan-4-one; (2S)-5-hydroxy-2-(4-hydroxyphenyl)-7-methoxy-2,3-dihydro-4H-chromen-4-one; (2S)-Sakuranetin; (S)-(-)-4',5-dihydroxy-7-methoxyflavanone; (S)-2,3-dihydro-5-hydroxy-2-(4-hydroxyphenyl)-7-methoxy-4H-1-benzopyran-4-one

KEGG C09833; MetaCyc CPD-7079; ChEBI 28927

Formed in:
- S-Adenosyl-L-methionine + Naringenin <=> S-Adenosyl-homocysteine + H+ + Sakuranetin (rxn16633, EC 2.1.1.232)
Consumed in:
- O2 + Sakuranetin + Reduced flavin <=> H2O + H+ + Flavin + 5,6-dihydroxy-2-(4-hydroxyphenyl)-7-methoxy-3,4- (rxn47560)